LAIR1: innate immunity interactions
Curated in InnateDB. Organism: Homo sapiens.

LAIR1 interacts with PTPN6 (physical association). two hybrid, PMID 11171044; two hybrid, PMID 11328818; affinity chromatography technology, PMID 10903717; affinity chromatography technology, PMID 9285412; affinity chromatography technology, PMID 10764762; affinity chromatography technology, PMID 11160222